BNIP2: pathway-derived functional interactions
Reactome functional interaction network. Organism: Homo sapiens.

- BNIP2 is acted on by [catalysis] MAP2K6.
- BNIP2 is functionally linked, without direction, to [same complex, shared input] ABL1, BOC, CDC42, CDH15, CDH2, CDON, CTNNA1, CTNNA2, CTNNB1, MAPK11, MAPK12, MAPK14, SPAG9.